# [histone H3]-lysine4 N-methyltransferase
KEGG ortholog K11431
Symbol: SETD7
EC: 2.1.1.364

## Reactions catalysed
- Protein lysine + S-Adenosyl-L-methionine <=> Protein N6-methyl-L-lysine + S-Adenosyl-L-homocysteine (R03875)

## Pathways
- Lysine degradation (map00310)
- Metabolic pathways (map01100)
- FoxO signaling pathway (map04068)

## Functional classification
- KEGG Orthology (KO) > Brite Hierarchies > Protein families: genetic information processing > Chromosome and associated proteins
- Enzymes > 2. Transferases > 2.1  Transferring one-carbon groups > 2.1.1  Methyltransferases > 2.1.1.364  [histone H3]-lysine4 N-methyltransferase
- Chromosome and associated proteins > Eukaryotic type > Histone modification proteins > HMTs (histone methyltransferases) > HKMTs (histone lysine methyltransferases)

## Genes in model organisms
- Homo sapiens (human): SETD7
- Mus musculus (house mouse): Setd7
- Rattus norvegicus (rat): Setd7
- Danio rerio (zebrafish): setd7

## References
- Xiao B et al. Structure and catalytic mechanism of the human histone methyltransferase SET7/9. Nature 421:652-6 (2003) doi:10.1038/nature01378
